Rnf34 (ring finger protein 34)
Mus musculus, UbiBrowser, known E3 ligase substrates

E3 family: RING

Substrates (2):
- Cyba (cytochrome b-245, alpha polypeptide): RNF34 deletion increased p22phox protein stability by inhibiting ubiquitin-mediated degradation; PMID 34015492
- Ppargc1a (peroxisome proliferative activated receptor, gamma, coactivator 1 alpha): RNF34 interacted with PGC-1alpha and targeted it for ubiquitin-dependent degradation; PMID 31704983
